EC 4.2.1.57: isohexenylglutaconyl-CoA hydratase

Reaction catalysed:
- 3-hydroxy-3-(4-methylpent-3-en-1-yl)glutaryl-CoA = 3-(4-methylpent-3-en-1-yl)pent-2-enedioyl-CoA + H2O
Comments:
- Also acts on dimethylacryloyl-CoA and farnesoyl-CoA.
Class: Lyases (EC 4.-.-.-) > Carbon-oxygen lyases (EC 4.2.-.-) > Hydro-lyases (EC 4.2.1.-)
Rhea reactions: 3-hydroxy-3-(4-methylpent-3-en-1-yl)glutaryl-CoA = 3-(4-methylpent-3-en-1-yl)pent-2-enedioyl-CoA + H2O (RHEA:24144)
